4-methylumbelliferone 8-carbaldehyde
Mus musculus, Comparative Toxicogenomics Database, MeSH C000625876

Interactions in context:
- 4-methylumbelliferone 8-carbaldehyde inhibits the reaction [cyanoginosin LR results in increased expression of BECN1 protein] (PMID 33290805)
- 4-methylumbelliferone 8-carbaldehyde inhibits the reaction [cyanoginosin LR results in increased phosphorylation of ERN1 protein] (PMID 33290805)
- 4-methylumbelliferone 8-carbaldehyde inhibits the reaction [Palmitic Acid results in decreased expression of FOXO1 mRNA] (PMID 36030031)
- 4-methylumbelliferone 8-carbaldehyde inhibits the reaction [Palmitic Acid results in decreased expression of FOXO1 protein] (PMID 36030031)
- 4-methylumbelliferone 8-carbaldehyde inhibits the reaction [cyanoginosin LR results in increased expression of LAMP1 protein] (PMID 33290805)
- 4-methylumbelliferone 8-carbaldehyde inhibits the reaction [Glucosamine results in increased expression of OSTN mRNA] (PMID 30602124)
- 4-methylumbelliferone 8-carbaldehyde inhibits the reaction [cyanoginosin LR results in decreased expression of SQSTM1 protein] (PMID 33290805)
- 4-methylumbelliferone 8-carbaldehyde affects the reaction [Glucosamine results in increased expression of XBP1 protein alternative form] (PMID 30602124)
- 4-methylumbelliferone 8-carbaldehyde inhibits the reaction [cyanoginosin LR results in increased expression of XBP1 protein alternative form] (PMID 33290805)
- 4-methylumbelliferone 8-carbaldehyde inhibits the reaction [Glucosamine results in increased splicing of XBP1 mRNA] (PMID 30602124)
- 4-methylumbelliferone 8-carbaldehyde inhibits the reaction [Palmitic Acid results in increased expression of XBP1 mRNA alternative form] (PMID 36030031)
- 4-methylumbelliferone 8-carbaldehyde inhibits the reaction [Palmitic Acid results in increased expression of XBP1 protein alternative form] (PMID 36030031)

Effects on cell and tissue processes:
- 4-methylumbelliferone 8-carbaldehyde inhibits the reaction [cyanoginosin LR results in increased autophagy], in Ovary (PMID 33290805)
- 4-methylumbelliferone 8-carbaldehyde inhibits the reaction [cyanoginosin LR results in increased necrotic cell death], in Oocytes (PMID 33290805)
- 4-methylumbelliferone 8-carbaldehyde inhibits the reaction [cyanoginosin LR results in increased protein lipidation], in Ovary (PMID 33290805)
